Operon: Cytosine Transport Inactivation II (SMP0002140, PW002186)

Organism: Escherichia coli
Category: Signaling

Regulation
Hypoxanthine inhibits (-) Promoter

Metabolites
Hypoxanthine

Summary
The cytosine transport operon genes constitutes a bicistronic operon with a unique promoter, regulated by hypoxanthine and guanine which repress the synthesis of both cytosine deaminase and cytosine transport protein.